superpathway of hexuronide and hexuronate degradation

Organisms with evidence: Escherichia coli str. K-12 substr. MG1655, Aspergillus niger, Thermotoga maritima, Saccharolobus solfataricus P2, Paraglaciecola sp. T6c, Dickeya dadantii 3937, Thermoproteus tenax, Salmonella enterica subsp. enterica serovar Typhimurium str. 14028S
Source: MetaCyc
The source copy stores no step order; order and directions below are inferred from shared metabolites.

Reactions in order:
1. a β-D-glucuronoside + H2O => D-glucopyranuronate + an alcohol (EC 3.2.1.31; BETA-GLUCURONID-RXN)
   enzyme: β-D-glucuronidase [Escherichia coli], encoded by uidA (b1617); located in cytosol
   enzyme: β-glucuronidase [Aspergillus niger], encoded by An02g11890
2. D-glucopyranuronate <=> aldehydo-D-glucuronate (RXN-14693; spontaneous)
3. aldehydo-D-glucuronate <=> D-fructuronate (EC 5.3.1.12; GLUCUROISOM-RXN)
   enzyme: D-glucuronate isomerase [Thermotoga maritima], encoded by uxaC (TM_0064)
   enzyme: D-glucuronate isomerase [Escherichia coli], encoded by uxaC (b3092); cofactors: Zn2+; inhibited by Cu2+, 2-mercaptoethanol, o-phenanthroline, EDTA, p-chloromercuribenzoate, Zn2+, L-cysteine, NaCN; located in cytosol
4. D-fructuronate + NADH + H+ <=> D-mannonate + NAD+ (EC 1.1.1.57; MANNONOXIDOREDUCT-RXN)
   enzyme: D-mannonate dehydrogenase [Thermotoga maritima], encoded by uxuB (TM_0068)
   enzyme: D-mannonate oxidoreductase [Escherichia coli], encoded by uxuB (b4323); activated by Zn2+, Mn2+, Mg2+, Ca2+; inhibited by p-chloromercuribenzoate (noncompetitive), ATP (competitive), NAD+ (competitive); located in cytosol
5. D-mannonate => H2O + 2-dehydro-3-deoxy-D-gluconate (EC 4.2.1.8; MANNONDEHYDRAT-RXN)
   enzyme: D-mannonate dehydratase [Escherichia coli], encoded by uxuA (b4322); activated by D-tagaturonate, D-altronate, D-galacturonate, Mn2+, Fe2+, D-glucuronate; inhibited by p-chloromercuribenzoate, mannonic amide (noncompetitive), glucuronamide (noncompetitive), o-phenanthroline, D-gluconate (competitive), D-mannitol (competitive), D-sorbitol (competitive); located in cytosol
   enzyme: D-mannonate dehydratase [Thermotoga maritima], encoded by uxuA (TM_0069)
6. aldehydo-D-galacturonate <=> D-tagaturonate (EC 5.3.1.12; GALACTUROISOM-RXN)
   enzyme: D-galacturonate isomerase [Escherichia coli], encoded by uxaC (b3092); inhibited by NaCN, L-cysteine, EDTA, p-chloromercuribenzoate, Zn2+, Cu2+, o-phenanthroline, 2-mercaptoethanol; located in cytosol
   enzyme: D-galacturonate isomerase [Thermotoga maritima], encoded by uxaC (TM_0064)
7. H+ + NADH + D-tagaturonate <=> NAD+ + D-altronate (EC 1.1.1.58; ALTRO-OXIDOREDUCT-RXN)
   enzyme: tagaturonate reductase [Escherichia coli], encoded by uxaB (b1521); inhibited by D-fructuronate (noncompetitive), D-mannonate (noncompetitive), p-chloromercuribenzoate; located in cytosol
8. D-altronate => H2O + 2-dehydro-3-deoxy-D-gluconate (EC 4.2.1.7; ALTRODEHYDRAT-RXN)
   enzyme: D-altronate dehydratase [Escherichia coli], encoded by uxaA (b3091); activated by Fe2+, Mn2+; inhibited by D-arabinonate (competitive); located in cytosol
9. 2-dehydro-3-deoxy-D-gluconate + ATP => H+ + 2-dehydro-3-deoxy-D-gluconate 6-phosphate + ADP (EC 2.7.1.178, 2.7.1.45; DEOXYGLUCONOKIN-RXN)
   enzyme: 2-dehydro-3-deoxygluconokinase [Sulfolobus solfataricus], encoded by kdgK (SSO3195); cofactors: Mg2+
   enzyme: 2-dehydro-3-deoxygluconate kinase [Paraglaciecola sp. T6c], encoded by kdgK (Patl_1969)
   enzyme: 2-dehydro-3-deoxy-D-gluconate kinase [Dickeya dadantii], encoded by kdgK (Dda3937_02001)
   enzyme: 2-keto-3-deoxy-gluconate kinase, gene not recorded
   enzyme: 2-keto-3-deoxygluconate kinase [Thermotoga maritima], encoded by kdgK (Q9WXS2)
   enzyme: 2-dehydro-3-deoxygluconokinase [Escherichia coli], encoded by kdgK (b3526); cofactors: Mn2+; located in cytosol
   enzyme: 2-dehydro-3-deoxygluconokinase [Thermoproteus tenax], encoded by kdgK
   follows step 5
10. 2-dehydro-3-deoxy-D-gluconate 6-phosphate => D-glyceraldehyde 3-phosphate + pyruvate (EC 4.1.2.55, 4.1.2.14; KDPGALDOL-RXN)
   enzyme: 2-keto-3-deoxygluconate 6-phosphate aldolase [Escherichia coli], encoded by eda (b1850); inhibited by D-glyceraldehyde 3-phosphate (competitive), D-gluconate 6-phosphate (competitive); located in cytosol
   enzyme: 2-dehydro-3-deoxy-D-gluconate-6-phosphate aldolase [Dickeya dadantii], encoded by kdgA (Dda3937_03573)
   enzyme: 2-dehydro-3-deoxy-phosphogluconate aldolase [Salmonella enterica subsp. enterica serovar Typhimurium str. 14028S], encoded by dgaF (STM14_4543)
   enzyme: 2-dehydro-3-deoxy-phosphogluconate aldolase [Thermotoga maritima], encoded by TM0066 (Q9WXS1)
   enzyme: 2-dehydro-3-deoxy-phosphogluconate aldolase [Paraglaciecola sp. T6c], encoded by eda (Patl_0974)
   enzyme: 2-dehydro-3-deoxy-D-gluconate-6-phosphate D-glyceraldehyde-3-phosphate-lyase (pyruvate-forming), gene not recorded (protein 2-keto-3-deoxy-(6-phospho)-gluconate aldolase subunit)
   enzyme: 2-dehydro-3-deoxy-phosphogluconate aldolase [Thermoproteus tenax], encoded by kdgA

Genes (12): uidA, An02g11890, uxaC, uxuB, uxuA, uxaB, uxaA, kdgK, eda, kdgA, dgaF, TM0066

Identifier: GALACT-GLUCUROCAT-PWY
Synonyms: galacturonate and glucuronate catabolism; superpathway of galacturonate and glucuronate degradation
Sub-pathways: D-galacturonate degradation I; superpathway of beta-D-glucuronosides degradation
Expected taxonomic range: Bacteria
